MNXR144780: generic hydroxyacyl-acp of lps assembly

Reaction: 11 (3R)-3-Hydroxytetradecanoyl-[acyl-carrier protein] + 14 D-3-Hydroxydodecanoyl-[acp] = 25 3-hydroxyacyl-acp
Not balanced or not checked.

The same reaction in each source database:
- ModelSEED rxn12330 (generic hydroxyacyl-acp of lps assembly; 3-OHACYL-ACP_LPS-ASSEMBLY-RXN): 0.56 D-3-Hydroxydodecanoyl-[acp] + 0.44 HMA = 3-hydroxyacyl-acp
